RPL37 (ribosomal protein L37)
Signalling relations curated in SPIKE. Organism: Homo sapiens.

Member of: Ribosomal proteins (family); 60S ribosomal complex (complex)
Interacts with: C1QBP (IP) [PMID 16713569]; DDX56 (IP) [PMID 17353931]